ROS Detoxification in an organism that the file does not name
Subsystem of OptFlux repository model Nmb_iTM560, a genome-scale metabolic model of an organism that the file does not name. It holds 1 reaction and 1 gene.
The model file names no subsystems; reactions are grouped by the subsystem or pathway that their identifiers have in BiGG, VMH, KEGG or MetaCyc, so a group may be only a fragment of its pathway.

1. Catalase (CAT), EC 1.11.1.21, 1.11.1.6
   2 H2O + O2 -> 2 Hydrogen peroxide  (cytosol)
   Genes: NMB0216